Methylglyoxal degradation in Francisella philomiragia subsp. philomiragia (strain ATCC 25017 / CCUG 19701 / FSC 153 / O#319-036)

Class: Secondary metabolite metabolism

Sub-pathway: (R)-lactate from methylglyoxal
Step 2 of 2: Hydroxyacylglutathione hydrolase, gene gloB (Fphi_1316), UniProt B0TXY0, EC 3.1.2.6
  an S-(2-hydroxyacyl)glutathione + H2O = a 2-hydroxy carboxylate + glutathione + H(+) [RHEA:21864]
  Cofactors: Zn(2+)
  Evidence for the pathway: by sequence model
